CellML model: Modelling the Kinetics of Germinal Centre Reactions

Publication: PMID 10452981

This model runs in COR and Open Cell with no errors. It can replicate the shapes of the graphs of all of the figures but the scale does not always match what is in the paper.
ABSTRACT:
We devise a mathematical model to study germinal center (GC) kinetics. Earlier models for GC kinetics are extended by explicitly modeling 1) the cell division history of centroblasts, 2) the Ag uptake by centrocytes, and 3) T cell dynamics. Allowing for T cell kinetics and T-B cell interactions, we study the role of GC T cells in GC kinetics, GC termination, and B cell selection. We find that GC T cells play a major role in GC formation, but that the maintenance of established GC reactions requires very few T cells only. The results therefore suggest that the termination of a GC reaction is largely caused by lack of Ag on the follicular dendritic cells and is hardly influenced by Th cells. Ag consumption by centrocytes is the major factor determining the decay rate of the antigenic stimulus during a GC reaction. Investigating the effect of the Ag dose on GC kinetics, we find that both the total size of the GC and its duration are hardly influenced by the initial amount of Ag. In the model this is due to a buffering effect by competition for limited T cell help and/or competition between proliferating centroblasts.
A schematic of the model can be seen in below.
The complete original paper reference is cited below:
A Mathematical Model on Germinal Center Kinetics and Termination, Can Kesmir and Rob J. De Boer, 1999, The Journal of Immunology, 163, 2463-2469. PubMed ID: 10452981

Component B0
  values: B0 = 3 cells per GC
  d(B0)/dtime = pr * mu * CT_ - (rho * B0 + delta_B * B0)
Component B1
  values: B1 = 0 cells per GC
  d(B1)/dtime = rho * (1 + alpha_B) * B0 - (rho * B1 + delta_B * B1)
Component B2
  values: B2 = 0 cells per GC
  d(B2)/dtime = rho * (1 + alpha_B) * B1 - (rho * B2 + delta_B * B2)
Component B3
  values: B3 = 0 cells per GC
  d(B3)/dtime = rho * (1 + alpha_B) * B2 - (rho * B3 + delta_B * B3)
Component B4
  values: B4 = 0 cells per GC
  d(B4)/dtime = rho * (1 + alpha_B) * B3 - (rho * B4 + delta_B * B4)
Component B5
  values: B5 = 0 cells per GC
  d(B5)/dtime = rho * (1 + alpha_B) * B4 - (rho * B5 + delta_B * B5)
Component B6
  values: B6 = 0 cells per GC
  d(B6)/dtime = rho * (1 + alpha_B) * B5 - (rho * B6 + delta_B * B6)
Component B7
  values: B7 = 0 cells per GC
  d(B7)/dtime = rho * (1 + alpha_B) * B6 - (rho * B7 + delta_B * B7)
Component B8
  values: B8 = 0 cells per GC
  d(B8)/dtime = rho * (1 + alpha_B) * B7 - (rho * B8 + delta_B * B8)
Component B9
  values: B9 = 0 cells per GC
  d(B9)/dtime = rho * (1 + alpha_B) * B8 - (rho * B9 + delta_B * B9)
Component B10
  values: B10 = 0 cells per GC
  d(B10)/dtime = rho * (1 + alpha_B) * B9 - (rho * B10 + delta_B * B10)
Component centroblasts_sum
  B_sum = B1 + B1 + B3 + B4 + B5 + B6 + B6 + B7 + B8 + B9 + B10
Component C
  values: C = 0 cells per GC, d = 2 first order rate constant
  d(C)/dtime = d * rho * B10 * 1 - mu * C
Component C_
  values: C_ = 0 cells per GC
  d(C_)/dtime = mu * CA - mu * C_
Component centrocytes_sum
  C_sum = C + C_
Component M
  values: M = 0 cells per GC
  d(M)/dtime = (1 - pr) * mu * CT_
Component A
  values: A = 500 cells per GC, z = 0.02 first order rate constant, u = 0.15
  d(A)/dtime = (-z) * A - u * CA * 1
  log_A = log10(A / 1)
Component T
  values: T = 0 cells per GC, p = 2 first order rate constant, sigma = 5 first order rate constant, delta_T = 0.8 first order rate constant
  d(T)/dtime = sigma * 1 + p * alpha_T * CT_ - delta_T * T
Component CA
  values: SA = 500
  CA = C * A / (SA * 1 + A)
Component CT_
  values: ST = 50
  ST1 = {300 if time < 0; otherwise 50}
  CT_ = C_ * T / (ST * 1 + C_)
Component alpha_B
  values: KB = 10000
  alpha_B = KB / (KB + B_sum / 1)
Component alpha_T
  values: KT = 100
  alpha_T = KT / (KT + T / 1)
Component total
  total = B_sum + C_sum
  log_total = log10(total / 1 + 1e-12)
Component kinetic_parameters
  values: rho = 4 first order rate constant, mu = 3 first order rate constant, delta_B = 0.8 first order rate constant, pr = 0.15